PRKD2 (protein kinase D2)
Signalling relations curated in SPIKE. Organism: Homo sapiens.

Upstream: MYC inhibits (-) PRKD2 by transcription regulation. MYC putative target genes [Zeller 2006, PMID 17093053]
Interacts with: PDLIM7 (IP) [PMID 15231748, 16713569]; DST (Y2H) [PMID 15231748]; RARB (Y2H) [PMID 15231748]; XPO1 (IP) [PMID 17962809]; RRBP1 (Y2H) [PMID 15231748]; YWHAH [PMID 17962809]; RXRA (Y2H) [PMID 15231748]; GRIP1 (Y2H) [PMID 15231748]; PTPN3 (Y2H) [PMID 15231748]; PSG3 (Y2H) [PMID 15231748]; HEY1 (Y2H) [PMID 15231748]; GORASP1 (Y2H) [PMID 15231748]; GLRX3 (Y2H) [PMID 15231748]; HDAC7 (IP) [PMID 17962809]; CASK (Y2H) [PMID 15231748]; CSNK1E [PMID 17962809]; CSNK1A1 [PMID 17962809]; SNRNP70 (Y2H) [PMID 15231748]; MTF2 (Y2H) [PMID 15231748]